Candidate Homo sapiens genes, from OCR of the figure and alias matching: TLR3, MAVS, IRF3, IFNA4, IL10

Caption: IRF signaling pathway that was generated from pathway analysis of proteins with significant fold changes across both studies. The proteins highlighted in red were detected in our analysis and had a significant increase in abundance upon stimulation.
Paper: A Quantitative Proteomic Approach for Detecting Protein Profiles of Activated Human Myeloid Dendritic Cells. Daniela M Schlatzer, et al. J Immunol Methods. ;375(1-2):39-45. PMC3253886, Figure 4
Pathway figure: IRF signaling pathway that was generated from pathway analysis of proteins with significant fold changes across both studies
